NFE2/Nrf2 repression leads to Activation, HIF1α
Key event relationship 2984, AOP-Wiki
Upstream event: NFE2/Nrf2 repression
Downstream event: Activation, HIF1α

Part of:
- Nrf2 inhibition leading to vascular disrupting effects through activating HIF1α, Semaphorin 6A, and Dll4-Notch pathway (AOP 508)